FYV1 (SGD:S000002431)
GO-CAM causal activity model. Organism: Saccharomyces cerevisiae S288C.

Annotated activities:
- FYV1 has no recorded molecular function [no data found: GO_REF:0000015]
- FYV1 has no recorded biological process [no data found: GO_REF:0000015]
Other statements:
- FYV1 (located in cytoplasm) [high throughput direct assay: PMID 14562095]
- FYV1 (located in nucleus) [high throughput direct assay: PMID 14562095]